Side-by-side comparison of the enriched pathways using the NES to sort in descending order along with the gene set size displayed by the size of each circle
Uncovering the Pathophysiological Pattern of Expression from Integrated Analysis across Uniformly Processed RNA Sequencing COVID-19 Datasets. Andrew Cole, et al. bioRxiv. 2025 Jun 20;NA(NA). PMC12262630, F5

A side-by-side comparison of the enriched pathways using the NES to sort in descending order along with the gene set size displayed by the size of each circle. The adjusted p-values are included with blue and red being the closest to and furthest from 0.05 and red having the smallest value

Text mining of the figure suggests these Homo sapiens genes: KRAS, SET, NES
